Module: Bile acid biosynthesis, cholesterol => cholate/chenodeoxycholate
KEGG module M00104
Class: Pathway modules > Lipid metabolism > Sterol biosynthesis

## Reaction steps
(1) Cholesterol => 7alpha-Hydroxycholesterol. Cholesterol + Oxygen + [Reduced NADPH---hemoprotein reductase] <=> 7alpha-Hydroxycholesterol + [Oxidized NADPH---hemoprotein reductase] + H2O (R01463, EC 1.14.14.23); catalysed by cholesterol 7alpha-monooxygenase (CYP7A1, K00489). Genes: human CYP7A1.
(2) 7alpha-Hydroxycholesterol => 7alpha-Hydroxycholest-4-en-3-one. 7alpha-Hydroxycholesterol + NAD+ <=> 7alpha-Hydroxycholest-4-en-3-one + NADH + H+ (R04263, EC 1.1.1.181); catalysed by cholest-5-ene-3beta,7alpha-diol 3beta-dehydrogenase (HSD3B7, K12408). Genes: human HSD3B7.
(3) 7alpha-Hydroxycholest-4-en-3-one => 4-Cholesten-7alpha,12alpha-diol-3-one. 7alpha-Hydroxycholest-4-en-3-one + [Reduced NADPH---hemoprotein reductase] + Oxygen <=> 4-Cholesten-7alpha,12alpha-diol-3-one + [Oxidized NADPH---hemoprotein reductase] + H2O (R04826, EC 1.14.14.139); catalysed by sterol 12-alpha-hydroxylase (CYP8B1, K07431). Genes: human CYP8B1.
(4) 4-Cholesten-7alpha,12alpha-diol-3-one => 7alpha,12alpha-Dihydroxy-5beta-cholestan-3-one. 7alpha,12alpha-Dihydroxy-5beta-cholestan-3-one + NADP+ <=> 4-Cholesten-7alpha,12alpha-diol-3-one + NADPH + H+ (R04823, EC 1.3.1.3); catalysed by 3-oxo-5-beta-steroid 4-dehydrogenase (AKR1D1, K00251). Genes: human AKR1D1.
(5) 7alpha,12alpha-Dihydroxy-5beta-cholestan-3-one => 3alpha,7alpha,12alpha-Trihydroxy-5beta-cholestane. 3alpha,7alpha,12alpha-Trihydroxy-5beta-cholestane + NAD+ <=> 7alpha,12alpha-Dihydroxy-5beta-cholestan-3-one + NADH + H+ (R04824, EC 1.1.1.50); catalysed by 3alpha-hydroxysteroid 3-dehydrogenase / chlordecone reductase (AKR1C4, K00037). Genes: human AKR1C4. Alternatively: 3alpha,7alpha,12alpha-Trihydroxy-5beta-cholestane + NADP+ <=> 7alpha,12alpha-Dihydroxy-5beta-cholestan-3-one + NADPH + H+ (R04825, EC 1.1.1.50); catalysed by 3alpha-hydroxysteroid 3-dehydrogenase / chlordecone reductase (AKR1C4, K00037). Genes: human AKR1C4.
(6) 3alpha,7alpha,12alpha-Trihydroxy-5beta-cholestane => 3alpha,7alpha,12alpha,26-Tetrahydroxy-5beta-cholestane. 3alpha,7alpha,12alpha-Trihydroxy-5beta-cholestane + Oxygen + 2 H+ + 2 Reduced adrenal ferredoxin <=> 3alpha,7alpha,12alpha,26-Tetrahydroxy-5beta-cholestane + H2O + 2 Oxidized adrenal ferredoxin (R04807, EC 1.14.15.15); catalysed by cholestanetriol 26-monooxygenase (CYP27A1, K00488). Genes: human CYP27A1.
(7) 3alpha,7alpha,12alpha,26-Tetrahydroxy-5beta-cholestane => 3alpha,7alpha,12alpha-Trihydroxy-5beta-cholestan-26-al. 3alpha,7alpha,12alpha,26-Tetrahydroxy-5beta-cholestane <=> 3alpha,7alpha,12alpha-Trihydroxy-5beta-cholestan-26-al (R08759, EC 1.14.15.15); catalysed by cholestanetriol 26-monooxygenase (CYP27A1, K00488). Genes: human CYP27A1.
(8) 3alpha,7alpha,12alpha-Trihydroxy-5beta-cholestan-26-al => 3alpha,7alpha,12alpha-Trihydroxy-5beta-cholestanoate. 3alpha,7alpha,12alpha-Trihydroxy-5beta-cholestan-26-al + Oxygen + 2 H+ + 2 Reduced adrenal ferredoxin <=> 3alpha,7alpha,12alpha-Trihydroxy-5beta-cholestanoate + H2O + 2 Oxidized adrenal ferredoxin (R08761, EC 1.14.15.15); catalysed by cholestanetriol 26-monooxygenase (CYP27A1, K00488). Genes: human CYP27A1.
(9) 3alpha,7alpha,12alpha-Trihydroxy-5beta-cholestanoate => (25R)-3alpha,7alpha,12alpha-Trihydroxy-5beta-cholestan-26-oyl-CoA. 3alpha,7alpha,12alpha-Trihydroxy-5beta-cholestanoate + ATP + CoA <=> (25R)-3alpha,7alpha,12alpha-Trihydroxy-5beta-cholestan-26-oyl-CoA + AMP + Diphosphate (R08733, EC 6.2.1.7); catalysed by solute carrier family 27 (fatty acid transporter), member 5 (SLC27A5, FATP5, K08748). Genes: human SLC27A5.
(10) (25R)-3alpha,7alpha,12alpha-Trihydroxy-5beta-cholestan-26-oyl-CoA => (25S)-3alpha,7alpha,12alpha-Trihydroxy-5beta-cholestan-26-oyl-CoA. (25R)-3alpha,7alpha,12alpha-Trihydroxy-5beta-cholestan-26-oyl-CoA <=> (25S)-3alpha,7alpha,12alpha-Trihydroxy-5beta-cholestan-26-oyl-CoA (R08734, EC 5.1.99.4); catalysed by alpha-methylacyl-CoA racemase (AMACR, mcr, K01796). Genes: human AMACR.
(11) (25S)-3alpha,7alpha,12alpha-Trihydroxy-5beta-cholestan-26-oyl-CoA => (24E)-3alpha,7alpha,12alpha-Trihydroxy-5beta-cholest-24-enoyl-CoA. (25S)-3alpha,7alpha,12alpha-Trihydroxy-5beta-cholestan-26-oyl-CoA + Acceptor <=> (24E)-3alpha,7alpha,12alpha-Trihydroxy-5beta-cholest-24-enoyl-CoA + Reduced acceptor (R08735, EC 1.17.99.3); catalysed by 3alpha,7alpha,12alpha-trihydroxy-5beta-cholestanoyl-CoA 24-hydroxylase (ACOX2, K10214). Genes: human ACOX2.
(12) (24E)-3alpha,7alpha,12alpha-Trihydroxy-5beta-cholest-24-enoyl-CoA => (24R,25R)-3alpha,7alpha,12alpha,24-Tetrahydroxy-5beta-cholestanoyl-CoA. (24R,25R)-3alpha,7alpha,12alpha,24-Tetrahydroxy-5beta-cholestanoyl-CoA <=> (24E)-3alpha,7alpha,12alpha-Trihydroxy-5beta-cholest-24-enoyl-CoA + H2O (R04813, EC 4.2.1.107); catalysed by (3R)-3-hydroxyacyl-CoA dehydrogenase / 3a,7a,12a-trihydroxy-5b-cholest-24-enoyl-CoA hydratase / enoyl-CoA hydratase 2 (HSD17B4, K12405). Genes: human HSD17B4.
(13) (24R,25R)-3alpha,7alpha,12alpha,24-Tetrahydroxy-5beta-cholestanoyl-CoA => 3alpha,7alpha,12alpha-Trihydroxy-5beta-24-oxocholestanoyl-CoA. (24R,25R)-3alpha,7alpha,12alpha,24-Tetrahydroxy-5beta-cholestanoyl-CoA + NAD+ <=> 3alpha,7alpha,12alpha-Trihydroxy-5beta-24-oxocholestanoyl-CoA + NADH + H+ (R04812, EC 1.1.1.-); catalysed by (3R)-3-hydroxyacyl-CoA dehydrogenase / 3a,7a,12a-trihydroxy-5b-cholest-24-enoyl-CoA hydratase / enoyl-CoA hydratase 2 (HSD17B4, K12405). Genes: human HSD17B4.
(14) 3alpha,7alpha,12alpha-Trihydroxy-5beta-24-oxocholestanoyl-CoA => Choloyl-CoA. Propanoyl-CoA + Choloyl-CoA <=> CoA + 3alpha,7alpha,12alpha-Trihydroxy-5beta-24-oxocholestanoyl-CoA (R03719, EC 2.3.1.176); catalysed by sterol carrier protein 2 (SCP2, SCPX, K08764). Genes: human SCP2.
(15) Choloyl-CoA => Cholic acid. Choloyl-CoA + H2O <=> Cholic acid + CoA (R07296, EC 3.1.2.27); catalysed by bile acid-CoA:amino acid N-acyltransferase (BAAT, K00659), acyl-CoA thioesterase 8 (ACOT8, PTE, K11992). Genes: human BAAT, ACOT8.
(16) From the product of step 2: 7alpha-Hydroxycholest-4-en-3-one => 7alpha-Hydroxy-5beta-cholestan-3-one. 7alpha-Hydroxy-5beta-cholestan-3-one + NADP+ <=> 7alpha-Hydroxycholest-4-en-3-one + NADPH + H+ (R04817, EC 1.3.1.3); catalysed by 3-oxo-5-beta-steroid 4-dehydrogenase (AKR1D1, K00251). Genes: human AKR1D1.
(17) 7alpha-Hydroxy-5beta-cholestan-3-one => 3alpha,7alpha-Dihydroxy-5beta-cholestane. 3alpha,7alpha-Dihydroxy-5beta-cholestane + NAD+ <=> 7alpha-Hydroxy-5beta-cholestan-3-one + NADH + H+ (R04818, EC 1.1.1.50); catalysed by 3alpha-hydroxysteroid 3-dehydrogenase / chlordecone reductase (AKR1C4, K00037). Genes: human AKR1C4. Alternatively: 3alpha,7alpha-Dihydroxy-5beta-cholestane + NADP+ <=> 7alpha-Hydroxy-5beta-cholestan-3-one + NADPH + H+ (R04819, EC 1.1.1.50); catalysed by 3alpha-hydroxysteroid 3-dehydrogenase / chlordecone reductase (AKR1C4, K00037). Genes: human AKR1C4.
(18) 3alpha,7alpha-Dihydroxy-5beta-cholestane => 3alpha,7alpha,26-Trihydroxy-5beta-cholestane. 3alpha,7alpha-Dihydroxy-5beta-cholestane + Oxygen + 2 H+ + 2 Reduced adrenal ferredoxin <=> 3alpha,7alpha,26-Trihydroxy-5beta-cholestane + H2O + 2 Oxidized adrenal ferredoxin (R04806, EC 1.14.15.15); catalysed by cholestanetriol 26-monooxygenase (CYP27A1, K00488). Genes: human CYP27A1.
(19) 3alpha,7alpha,26-Trihydroxy-5beta-cholestane => 3alpha,7alpha-Dihydroxy-5beta-cholestan-26-al. 3alpha,7alpha,26-Trihydroxy-5beta-cholestane <=> 3alpha,7alpha-Dihydroxy-5beta-cholestan-26-al (R08758, EC 1.14.15.15); catalysed by cholestanetriol 26-monooxygenase (CYP27A1, K00488). Genes: human CYP27A1.
(20) 3alpha,7alpha-Dihydroxy-5beta-cholestan-26-al => 3alpha,7alpha-Dihydroxy-5beta-cholestanate. 3alpha,7alpha-Dihydroxy-5beta-cholestan-26-al + Oxygen + 2 H+ + 2 Reduced adrenal ferredoxin <=> 3alpha,7alpha-Dihydroxy-5beta-cholestanate + H2O + 2 Oxidized adrenal ferredoxin (R08760, EC 1.14.15.15); catalysed by cholestanetriol 26-monooxygenase (CYP27A1, K00488). Genes: human CYP27A1.
(21) 3alpha,7alpha-Dihydroxy-5beta-cholestanate => (25R)-3alpha,7alpha-Dihydroxy-5beta-cholestanoyl-CoA. 3alpha,7alpha-Dihydroxy-5beta-cholestanate + ATP + CoA <=> (25R)-3alpha,7alpha-Dihydroxy-5beta-cholestanoyl-CoA + AMP + Diphosphate (R08738, EC 6.2.1.7); catalysed by solute carrier family 27 (fatty acid transporter), member 5 (SLC27A5, FATP5, K08748). Genes: human SLC27A5.
(22) (25R)-3alpha,7alpha-Dihydroxy-5beta-cholestanoyl-CoA => (25S)-3alpha,7alpha-Dihydroxy-5beta-cholestanoyl-CoA. (25R)-3alpha,7alpha-Dihydroxy-5beta-cholestanoyl-CoA <=> (25S)-3alpha,7alpha-Dihydroxy-5beta-cholestanoyl-CoA (R08739, EC 5.1.99.4); catalysed by alpha-methylacyl-CoA racemase (AMACR, mcr, K01796). Genes: human AMACR.
(23) (25S)-3alpha,7alpha-Dihydroxy-5beta-cholestanoyl-CoA => (24E)-3alpha,7alpha-Dihydroxy-5beta-cholest-24-enoyl-CoA. (25S)-3alpha,7alpha-Dihydroxy-5beta-cholestanoyl-CoA + Acceptor <=> (24E)-3alpha,7alpha-Dihydroxy-5beta-cholest-24-enoyl-CoA + Reduced acceptor (R08740, EC 1.17.99.3); catalysed by 3alpha,7alpha,12alpha-trihydroxy-5beta-cholestanoyl-CoA 24-hydroxylase (ACOX2, K10214). Genes: human ACOX2.
(24) (24E)-3alpha,7alpha-Dihydroxy-5beta-cholest-24-enoyl-CoA => (24R,25R)-3alpha,7alpha,24-Trihydroxy-5beta-cholestanoyl-CoA. (24E)-3alpha,7alpha-Dihydroxy-5beta-cholest-24-enoyl-CoA + H2O <=> (24R,25R)-3alpha,7alpha,24-Trihydroxy-5beta-cholestanoyl-CoA (R04809, EC 4.2.1.107); catalysed by (3R)-3-hydroxyacyl-CoA dehydrogenase / 3a,7a,12a-trihydroxy-5b-cholest-24-enoyl-CoA hydratase / enoyl-CoA hydratase 2 (HSD17B4, K12405). Genes: human HSD17B4.
(25) (24R,25R)-3alpha,7alpha,24-Trihydroxy-5beta-cholestanoyl-CoA => 3alpha,7alpha-Dihydroxy-5beta-24-oxocholestanoyl-CoA. (24R,25R)-3alpha,7alpha,24-Trihydroxy-5beta-cholestanoyl-CoA + NAD+ <=> 3alpha,7alpha-Dihydroxy-5beta-24-oxocholestanoyl-CoA + NADH + H+ (R04810, EC 1.1.1.-); catalysed by (3R)-3-hydroxyacyl-CoA dehydrogenase / 3a,7a,12a-trihydroxy-5b-cholest-24-enoyl-CoA hydratase / enoyl-CoA hydratase 2 (HSD17B4, K12405). Genes: human HSD17B4.
(26) 3alpha,7alpha-Dihydroxy-5beta-24-oxocholestanoyl-CoA => Chenodeoxycholoyl-CoA. Propanoyl-CoA + Chenodeoxycholoyl-CoA <=> CoA + 3alpha,7alpha-Dihydroxy-5beta-24-oxocholestanoyl-CoA (R04811, EC 2.3.1.176); catalysed by sterol carrier protein 2 (SCP2, SCPX, K08764). Genes: human SCP2.
(27) Chenodeoxycholoyl-CoA => Chenodeoxycholate. Chenodeoxycholate + CoA <=> Chenodeoxycholoyl-CoA + H2O (R03974, EC 3.1.2.27); catalysed by bile acid-CoA:amino acid N-acyltransferase (BAAT, K00659), acyl-CoA thioesterase 8 (ACOT8, PTE, K11992). Genes: human BAAT, ACOT8.

## Required orthologs, block by block
(1) cholesterol 7alpha-monooxygenase (CYP7A1, K00489)
(2) cholest-5-ene-3beta,7alpha-diol 3beta-dehydrogenase (HSD3B7, K12408)
(3) sterol 12-alpha-hydroxylase (CYP8B1, K07431)
(4) 3-oxo-5-beta-steroid 4-dehydrogenase (AKR1D1, K00251)
(5) 3alpha-hydroxysteroid 3-dehydrogenase / chlordecone reductase (AKR1C4, K00037)
(6) cholestanetriol 26-monooxygenase (CYP27A1, K00488)
(7) solute carrier family 27 (fatty acid transporter), member 5 (SLC27A5, FATP5, K08748)
(8) alpha-methylacyl-CoA racemase (AMACR, mcr, K01796)
(9) 3alpha,7alpha,12alpha-trihydroxy-5beta-cholestanoyl-CoA 24-hydroxylase (ACOX2, K10214)
(10) (3R)-3-hydroxyacyl-CoA dehydrogenase / 3a,7a,12a-trihydroxy-5b-cholest-24-enoyl-CoA hydratase / enoyl-CoA hydratase 2 (HSD17B4, K12405)
(11) sterol carrier protein 2 (SCP2, SCPX, K08764)
(12) acyl-CoA thioesterase 8 (ACOT8, PTE, K11992) or bile acid-CoA:amino acid N-acyltransferase (BAAT, K00659)

## Logical definition
K00489 K12408 K07431 K00251 K00037 K00488 K08748 K01796 K10214 K12405 K08764 (K11992,K00659)

## Pathways
  Primary bile acid biosynthesis (map00120)
  Metabolic pathways (map01100)
